Fructose-bisphosphate aldolase class 1 (gene FDA, UniProt Q4L9B6, HMDBP13116); also called Fructose-bisphosphate aldolase class I, FBP aldolase

Organism: Staphylococcus haemolyticus JCSC1435
EC: 4.1.2.13
Domains: Glycolytic (PF00274)

Pathways
Biosynthesis of amino acids (map01230); Biosynthesis of secondary metabolites (map01110); Carbon metabolism (map01200); Fructose and mannose metabolism (map00051); glycolysis; Glycolysis / Gluconeogenesis (map00010); Methane metabolism (map00680); Microbial metabolism in diverse environments (map01120); Pentose phosphate pathway (map00030)

Gene Ontology
Biological process: glycolysis
Molecular function: fructose-bisphosphate aldolase activity

References
PMID 16237012